Pathway: protein lipoylation via endogenous pathway
Organism: Yersinia pseudotuberculosis serotype IB (strain PB1/+)

Class: Protein modification

Sub-pathway: protein N(6)-(lipoyl)lysine from octanoyl-[acyl-carrier-protein]
Step 1 of 2: Octanoyltransferase, gene lipB (YPTS_1149), UniProt B2K875, EC 2.3.1.181
  octanoyl-[ACP] + L-lysyl-[protein] = N(6)-octanoyl-L-lysyl-[protein] + holo-[ACP] + H(+) [RHEA:17665]
  Location: Cytoplasm
  Evidence for the pathway: by sequence model
Step 2 of 2: Lipoyl synthase, gene lipA (YPTS_1148), UniProt B2K874, EC 2.8.1.8
  [[Fe-S] cluster scaffold protein carrying a second [4Fe-4S](2+) cluster] + N(6)-octanoyl-L-lysyl-[protein] + 2 oxidized [2Fe-2S]-[ferredoxin] + 2 S-adenosyl-L-methionine + 4 H(+) = [[Fe-S] cluster scaffold protein] + N(6)-[(R)-dihydrolipoyl]-L-lysyl-[protein] + 4 Fe(3+) + 2 hydrogen sulfide + 2 5'-deoxyadenosine + 2 L-methionine + 2 reduced [2Fe-2S]-[ferredoxin] [RHEA:16585]
  Cofactors: [4Fe-4S] cluster
  Location: Cytoplasm
  Function: Catalyzes the radical-mediated insertion of two sulfur atoms into the C-6 and C-8 positions of the octanoyl moiety bound to the lipoyl domains of lipoate-dependent enzymes, thereby converting the octanoylated domains into lipoylated derivatives.
  Evidence for the pathway: by sequence model
